EC 2.4.1.152: 4-galactosyl-N-acetylglucosaminide 3-alpha-L-fucosyltransferase (BRENDA) (part 4 of 6)

kcat/KM:
- 0.004 mM-1 s-1 for D-lactose (wild type enzyme, at pH 7.6 and 37°C); Helicobacter pylori [Choi 2016a]
- 0.0054 mM-1 s-1 for lactose (pH 7.5, 37°C); Helicobacter pylori [Bai 2019]
- 0.0079 mM-1 s-1 for GDP-beta-fucose (cosubstrate lactose, pH 7.5, 37°C); Helicobacter pylori [Bai 2019]
- 0.012 mM-1 s-1 for D-lactose (mutant enzyme A128N, at pH 7.6 and 37°C); Helicobacter pylori [Choi 2016a]
- 0.033 mM-1 s-1 for D-lactose (mutant enzyme A128N/H129E, at pH 7.6 and 37°C); Helicobacter pylori [Choi 2016a]
- 0.041 mM-1 s-1 for D-lactose (mutant enzyme A128N/H129E/Y132I, at pH 7.6 and 37°C); Helicobacter pylori [Choi 2016a]
- 0.069 mM-1 s-1 for D-lactose (mutant enzyme A128N/H129E/S46F, at pH 7.6 and 37°C); Helicobacter pylori [Choi 2016a]
- 0.083 mM-1 s-1 for D-lactose (mutant enzyme A128N/H129E/Y132I/S46F, at pH 7.6 and 37°C); Helicobacter pylori [Choi 2016a]
- 0.096 mM-1 s-1 for GDP-beta-fucose (cosubstrate N-acetyllactosamine, pH 7.5, 37°C); Helicobacter pylori [Bai 2019]
- 0.191 mM-1 s-1 for GDP-beta-L-fucose (wild type enzyme, at pH 7.6 and 37°C); Helicobacter pylori [Choi 2016a]
- 0.308 mM-1 s-1 for GDP-beta-L-fucose (mutant enzyme A128N, at pH 7.6 and 37°C); Helicobacter pylori [Choi 2016a]
- 0.87 mM-1 s-1 for N-acetyllactosamine (pH 7.5, 37°C); Helicobacter pylori [Bai 2019]
- 1.125 mM-1 s-1 for GDP-beta-L-fucose (mutant enzyme A128N/H129E, at pH 7.6 and 37°C); Helicobacter pylori [Choi 2016a]
- 1.992 mM-1 s-1 for GDP-beta-L-fucose (mutant enzyme A128N/H129E/Y132I, at pH 7.6 and 37°C); Helicobacter pylori [Choi 2016a]
- 4.742 mM-1 s-1 for GDP-beta-L-fucose (mutant enzyme A128N/H129E/S46F, at pH 7.6 and 37°C); Helicobacter pylori [Choi 2016a]
- 5.041 mM-1 s-1 for GDP-beta-L-fucose (mutant enzyme A128N/H129E/Y132I/S46F, at pH 7.6 and 37°C); Helicobacter pylori [Choi 2016a]

Specific activity:
- assay development utilizing anion exchange chromatography, overview; Homo sapiens [Miyashiro 2004]
- measurement of alpha(1-3)fucosyltransferase activity using scintillation proximity; Homo sapiens [Hood 1998]
- 0.000002 µmol/min/mg; Homo sapiens [Jezequel-Cuer 1993]
- 0.000017 µmol/min/mg (substrate sialyl-N-acetyllactosamine); Rattus norvegicus [Niittymaki 2005]
- 0.002289 µmol/min/mg; Rattus norvegicus [Karaivanova 1996]
- 0.067 µmol/min/mg (mutant enzyme N101Q, at pH 4.5 and 37°C); Homo sapiens [Seelhorst 2013]
- 0.154 µmol/min/mg (mutant enzyme N62Q, at pH 4.5 and 37°C); Homo sapiens [Seelhorst 2013]
- 0.248 µmol/min/mg (wild type enzyme, at pH 4.5 and 37°C); Homo sapiens [Seelhorst 2013]
- 1.4 µmol/min/mg; Homo sapiens [Johnson 1995]

Function:
- malfunction (suppression of isoform Fut10 expression induces the differentiation of neural stem cells and embryonic stem cells. In addition, knockdown of Fut10 expression in the cortical ventricular zone of the embryonic brain impairs the radial migration of neural precursor cells); Mus musculus [Kumar 2013]
- metabolism (the enzyme is specifically responsible for Sialyl-Lewis X synthesis); Bos taurus [Laporte 2012]
- physiological function (FUT7 overexpression significantly promotes monocyte-endothelial adhesion, while FUT7 knockdown inhibits IL-1beta-induced monocyte-endothelial adhesion. Fucosylation of selectin ligand endomucin is directly involved in IL-1beta-induced monocyte-endothelial adhesion. p38 and extracellular signal-regulated kinase (ERK) MAPK signaling pathway are activated by IL-1beta, while inhibition of the p38/ERK signaling pathway decreases FUT7 expression level and IL-1beta-induced monocyte-endothelial adhesion); Homo sapiens [Zhang 2018]
- physiological function (following FUT7 siRNA transfection, the expression of FUT7 is markedly downregulated. The synthesis of sialyl-Lewisx epitope is also inhibited, consistent with the downregulated expression of FUT7. MHCC-97 cell proliferation is also significantly inhibited following FUT7 siRNA transfection, which is correlated with suppression of the S-phase in cell cycle progression. The knockdown of FUT7 inhibits the activation of phospholipase Cgamma by inhibiting its translocation and phosphorylation); Homo sapiens [Li 2018]
- physiological function (fucosyltransferase IV is implicated in the modulation of cell migration, invasion and cancer metastasis. The enzyme has a role in epithelial-mesenchymal transition through activation of the phosphatidylinositol 3-kinase/Akt and nuclear factor-kappaB signaling systems, which induce the key mediators Snail and MMP-9 and facilitate the acquisition of a mesenchymal phenotype); Homo sapiens [Yang 2013]
- physiological function (glycoproteins from tobacco line xFxG1, in which expression of a hybrid beta-(1-4)-galactosyltransferase and a hybrid a-(1-3)-fucosyltransferase IXa (FUT9a) is combined, contain an abundance of hybrid N-glycans with Lewis X (LeX) epitopes); Tetraodon nigroviridis [Rouwendal 2009]
- physiological function (largest amount of recombinant FucT-IX is obtained in Sf9-insect cells by use of a baculovirus inducible protein production system); Homo sapiens [Stacke 2010]
- physiological function (overexpression of FUT6 in hepatocellular carcinoma cells enhance S-phase cell population, promoted cell growth and colony formation ability. FUT6 plays an important role in hepatocellular carcinoma cell growth by regulating the phosphatidyl inositol 3-kinase/Akt signaling pathway); Homo sapiens [Guo 2012]
- physiological function (overexpression of isoform Fut10 enhances the self-renewal of neural stem cells); Mus musculus [Kumar 2013]
- physiological function (protein kinase R is the primary target for Herpes simplex virus type 1 early RNA during induction of FUT3, FUT5, and FUT6, whereby the subsequent steps in the transcriptional activation of these host genes involve a hitherto unknown IMD-0354, yet IKK-2-independent, pathway); Homo sapiens [Norden 2009]
- physiological function (proteins derived from the alpha1,3-fucosyltransferase LORE1 insertion mutant completely lack alpha1,3-core fucosylation. The Lotus japonicus convicilin 2 is one of the main glycoproteins undergoing differential expression/N-glycosylation in the mutant. Reduced growth and seed production phenotypes are observed for the mutant plants, even though the relative protein composition and abundance appear unaffected); Lotus japonicus [Pedersen 2017]
- physiological function (synthesis of E- and P-selectin ligands, as mediated by the rate-limiting enzyme FucT-VII, plays an important role in the pathogenesis of atherosclerosis); Mus musculus [Gitlin 2009]
- physiological function (the enzyme plays a role in colorectal carcinoma metastases by promoting the carbohydration of glycoprotein CD24); Homo sapiens [Li 2010]
- physiological function (upregulation of selectin ligands in the endometrium at the time of implantation may be mediated, at least in part, by the regulation of FUT4 expression); Homo sapiens [Ponnampalam 2008]

Expression:
- the mRNA and protein expression levels of FUT7 are high in the MHCC-97 cell line compared with levels in normal liver cells; Homo sapiens [Li 2018]
- down-regulated (FUT4 staining is weak in proliferative and menstrual endometrium. Inductive effect of progesterone on FUT4 transcription is lost after 48 h of treatment); Homo sapiens [Ponnampalam 2008]
- down-regulated (protein kinase R inhibitors 2-aminopurine and C16 inhibit FUT3, FUT5, and FUT6 expression. MG-132 inhibits the IMD-0354-dependent transcription of FUT5 in a dose-dependent manner); Homo sapiens [Norden 2009]
- up-regulated (FUT4 mRNA is significantly upregulated during the early and midsecretory stages of the menstrual cycle compared with the other menstrual phases, with maximal expression during the mid-secretory phase. In proliferative explants, progesterone significantly increases FUT4 transcription and translation after 24 h in culture. Estrogen does not have any significant effects); Homo sapiens [Ponnampalam 2008]
- up-regulated (breast cancer cell lines display increased expression of isoform FUT4); Homo sapiens [Yang 2013]
- up-regulated (higher mRNA and protein expression of the enzyme are observed in colorectal tumors compared with adjacent normal ones); Homo sapiens [Li 2010]
- up-regulated (in hepatocellular carcinoma tissues, the expression levels and activity of alpha1,3/4-fucosyltransferase FUT6 are significantly up-regulated); Homo sapiens [Guo 2012]
- up-regulated (protein kinase R function is essential for FUT3, FUT5, and FUT6 induction and sLex expression in Herpes simplex virus type 1-infected cells. IMD-0354, an inhibitor of the NF-kappaB-activating factor IKK-2, induces FUT transcription via a IKK-2-independent mechanism, irrespective of whether the cells are virus-infected or not); Homo sapiens [Norden 2009]
- up-regulated (treatment with inflammatory factors interleukin-1beta pronouncedly upregulates alpha1,3-fucosyltransferase VII gene (FUT7) mRNA and protein expression level in EA.hy926 endothelial cells); Homo sapiens [Zhang 2018]
- up-regulated (two hepatocyte nuclear factor-4alpha (HNF-4alpha) and one octamer binding transcription factor-1 (Oct-1) binding sites are essential for FUT VI transcription, which are the 5'-flanking regions at positions -156 to -136 nt and -56 to -19 nt relative to the FUT VI gene transcription start site. Transient overexpression of HNF-4alpha but not Oct-1 enhances both FUT VI promoter activities and FUT VI mRNA levels in HuH-7 cells. FUT VI mRNA levels are higher in HepG2 cells than in HNF-4alpha-transfected HuH-7 cells); Homo sapiens [Wang 2008]

Localisation:
- cell wall (hsp150delta-FucTe fusion protein remains mostly non-covalently attached to the cell wall); Homo sapiens [Salo 2005]
- cytoplasm; Homo sapiens [Li 2010]
- Golgi apparatus; Homo sapiens [Brito 2008]
- Golgi membrane; Homo sapiens [Lin 2008]
- Golgi membrane (the enzyme possesses a cytoplasmic domain, a transmembrane domain, and a Golgi lumenal catalytic domain); Homo sapiens [Miyashiro 2004]
- Golgi trans-face; Homo sapiens [Kannagi 2002a]
- Golgi vesicle; Homo sapiens [Jezequel-Cuer 1993]
- membrane; Homo sapiens [Cameron 1995, Weston 1992b]
- membrane (bound to); Rattus norvegicus, Homo sapiens [Karaivanova 1996, Holmes 1995]
- membrane (type II membrane protein, membrane-bound form in trans cistermae of Golgi); Homo sapiens, Pan troglodytes [Weston 1992a, Costache 1997, Cameron 1995]
- microsome; Lymnaea stagnalis [Mulder 1996]
- plasma membrane; Homo sapiens [Brito 2007b]
- secretory granule (granules of endothelial cells (Weibel-Parade bodies)); Homo sapiens [Kannagi 2002a]
- soluble; Rattus norvegicus [Karaivanova 1996]
- vesicular fraction (TI-VAMP, compartment of NT2N neurons); Homo sapiens [Brito 2007b]

Source tissue:
- developmental expression of CEFT isozymes, overview; Caenorhabditis elegans [Nguyen 2007]
- enzyme is produced by infection of Trichoplusia ni cells with recombinant baculovirus; Homo sapiens [Hood 1998]
- no activity detected in Daudi, Raji and Reh leukemia cells; Homo sapiens [Robinson 1994]
- recombinant enzyme expressed in Sf-9 cells via baculovirus infection; Homo sapiens [Britten 1997]
- throughout the menstrual cycle, FUT4 protein is localized to glandular and luminal epithelium in the endometrium; Homo sapiens [Ponnampalam 2008]
- bladder (transcript of FUT6 mRNA detected); Homo sapiens [Kannagi 2002a]
- blood plasma; Homo sapiens [Johnson 1985]
- blood plasma (enzyme activity is significantly higher in patients with chronic liver diseases than in that of normal controls); Homo sapiens [Hada 1995]
- blood plasma (in individuals with plasma fucosyltransferase deficiency from Indonesia, either a missense mutation, G739A, in the catalytic domain, or a nonsense mutation, C945A, truncating the COOH terminus of the enzyme, leads to the total loss of the enzymatic activity of FUT6. 9% of individuals on the island of Java lack the plasma type enzyme. Activity is elevated in patients with a variety of malignant disorders, including liver cancer, elevated in heavy alcohol drinkers. Reduction of enzyme level in patients with schizophrenia); Homo sapiens [Kannagi 2002a]
- blood plasma (the plasma enzyme appears at the last trimester of gestation); Homo sapiens [Candelier 1993]
- brain; Apis mellifera [Rendic 2007b]
- breast cancer cell; Homo sapiens [Yang 2013]
- bronchial mucosa (from patients suffering from cystic fibrosis); Homo sapiens [Groux-Degroote 2008]
- CCRF-CEM cell; Homo sapiens [Robinson 1994]
- Colo-205 cell; Homo sapiens [Lin 2008]
- colon; Rattus norvegicus, Homo sapiens [Karaivanova 1996, Cameron 1995]
- colon (transcript of FUT6 mRNA detected); Homo sapiens [Kannagi 2002a]
- colorectal carcinoma cell; Homo sapiens [Li 2010]
- commercial preparation (FucT-VI); Homo sapiens [Miyashiro 2004]
- connective tissue; Lymnaea stagnalis [Mulder 1996]
- culture condition:CD4+ cell; Mus musculus [Ebel 2014]
- EAhy 926 cell; Homo sapiens [Zhang 2018]
- embryo (at the segmentation period, at 12, 18 and 48 h after fertilization); Danio rerio [Moriguchi 2007]
- embryonic brain; Mus musculus [Kumar 2013]
- endothelial cell; Homo sapiens [Kannagi 2002a]
- endothelial cell line (FUT7 mRNA minorly expressed in mouse brain endothelial cell line bEND.3); Mus musculus [Niittymaki 2006]
- endothelium (the enzyme is expressed in endothelial cells lining the high endothelial venules of perpheral lymph nodes, mesenteric lymph nodes and Peverยs patches); Mus musculus [Smith 1996]
- eosinophil (FT-IV mRNA is the predominant transcript in eosinophils isolated from human blood, TGF-beta1 upregulates FT-IV mRNA expression); Homo sapiens [Satoh 2005]
- eosinophil (FT-VII mRNA is weakly expressed in eosinophils isolated from human blood, its expression is up-regulated by TGF-beta1 to some extent); Homo sapiens [Satoh 2005]
- granulocyte (eosinophilic); Homo sapiens [Easton 1993]
- granulocyte (neutrophilic); Homo sapiens [Easton 1993]
- hematopoietic cell; Mus musculus [Ebel 2014]
- Hep-G2 cell; Homo sapiens [Johnson 1995, Wang 2008]
- hepatocellular carcinoma cell; Homo sapiens [Guo 2012]
- hepatocyte; Homo sapiens [Jezequel-Cuer 1993]
- high endothelial venule; Mus musculus [Ebel 2014]
- HL-60 cell; Homo sapiens [Robinson 1994]
- hypopharynx; Apis mellifera [Rendic 2007a]
- hypopharynx (predominantly expressed); Apis mellifera [Rendic 2007b]
- jejunum; Rattus norvegicus [Karaivanova 1996]
- JURKAT cell (FUT4 mRNA is prominently expressed in Jurkat cells, a human T cell line, FUT4 and FUT9 mRNA are distinctly up-regulated in Jurkat cells 3 h and 12 h after granzyme B treatment, respectively, whereas other FUT mRNAs are not affected); Homo sapiens [Azuma 2007]
- JURKAT cell (FUT9 mRNA is scarcely expressed in Jurkat cells, a human T cell line, FUT4 and FUT9 mRNA are distinctly up-regulated in Jurkat cells 3h and 12 h after granzyme B treatment, respectively, whereas other FUT mRNAs are not affected); Homo sapiens [Azuma 2007]
- K-562 cell; Homo sapiens [Robinson 1994]
- KG-1 cell; Homo sapiens [Robinson 1994]
- kidney; Homo sapiens [Cameron 1995]
- kidney (FUT7 mRNA expression is highly up-regulated in rat kidney allograft 3 to 5 days after transplantation); Rattus norvegicus [Niittymaki 2006]
- kidney (during renal organogenesis the myeloid enzyme is progressively replaced by the plasma enzyme in the proximal tubules and later by the Lewis enzyme in Bellinis ducts and calyce); Homo sapiens [Candelier 1993]
- kidney (rFuc-TVII mRNA expression undetectable in kidney but it is strongly enhanced during acute inflammatory reaction induced by kidney allograft rejection); Rattus norvegicus [Niittymaki 2005]
- kidney (transcript of FUT6 mRNA detected); Homo sapiens [Kannagi 2002a]
- larva; Apis mellifera [Rendic 2007b]
- leukocyte; Homo sapiens [Weston 1992a, Miyashiro 2005]
- liver; Homo sapiens [Cameron 1995, Johnson 1995, Jezequel-Cuer 1993, Wang 2007]
- liver (transcript of FUT6 mRNA detected); Homo sapiens [Kannagi 2002a]
- LoVo cell; Homo sapiens [Li 2010]
- lymph node (rFuc-TVII mRNA expression strongly detected in rat lymph node); Rattus norvegicus [Niittymaki 2005]
- lymphoid cell line (FUT7 mRNA remarkably highly expressed in mouse lymphoid tumor cell line TIB-63); Mus musculus [Niittymaki 2006]
- macrophage cell line (FUT7 mRNA significantly expressed in mouse macrophage cell line TIB-69); Mus musculus [Niittymaki 2006]
- MCF-10A cell; Homo sapiens [Yang 2013]
- MCF-7 cell; Homo sapiens [Yang 2013]
- MDA-MB-231 cell; Homo sapiens [Yang 2013]
- MHCC-97 cell; Homo sapiens [Li 2018]
- milk; Homo sapiens [Johnson 1982, Prieels 1977, Kannagi 2002a, Easton 1993]
- MOLT-4 cell; Homo sapiens [Robinson 1994]
- neural stem cell; Mus musculus [Kumar 2013]
- neuroblastoma cell (CHP 134); Homo sapiens [Foster 1991]
- neuron; Homo sapiens [Brito 2007b, Brito 2008]
- neutrophil; Mus musculus [Ebel 2014]
- NT2-N cell (NTERA-2/cl.D1 cells are cultured and differentiated into NT2N neurons); Homo sapiens [Brito 2007b, Brito 2008]
- peripheral blood; Homo sapiens [Weston 1992a]
- RPMI-8226 cell; Homo sapiens [Robinson 1994]
- saliva; Homo sapiens [Johnson 1981, Kannagi 2002a]
- serum; Homo sapiens [Foster 1991]
- SK-HEP-1 cell; Homo sapiens [Guo 2012]
- small intestine; Homo sapiens [Kannagi 2002a]
- SMMC-7721 cell; Homo sapiens [Guo 2012]
- spleen; Bos taurus [Laporte 2012]
- thorax muscle; Apis mellifera [Rendic 2007b]
- thymus; Bos taurus [Laporte 2012]
- uterus; Homo sapiens [Yang 2007]
- uterus (transcript of FUT6 mRNA detected); Homo sapiens [Kannagi 2002a]
- venom; Apis mellifera [Rendic 2007a]
- venom gland (predominantly expressed); Apis mellifera [Rendic 2007b]
- WEGLI18 cell; Homo sapiens [Easton 1993]

References:
[Foster 1991] Foster, C.S.; Gillies, D.R.B.; Glick, M.C. Purification and characterization of GDP-L-Fuc-N-acetyl-beta-D-glucosaminide alpha1,3 fucosyltransferase from human neuroblastoma cells. Unusual substrate specificities of the tumor enzyme (1991), J. Biol. Chem., 266, 3526-3531.
[Karaivanova 1996] Karaivanova, V.; Mookerjea, S.; Hunt, D.; Nagpurkar, A. Characterization and purification of fucosyltransferases from the cytosol of rat colon (1996), Int. J. Biochem. Cell Biol., 28, 165-174.
[Mulder 1996] Mulder, H.; Schachter, H.; Thomas, J.R.; Halkes, K.M.; Kamerling, J.P.; Vliegenthart, J.F. Identification of a GDP-Fuc:Gal beta 1-3GalNAc-R (Fuc to Gal) alpha 1-2 fucosyltransferase and a GDP-Fuc:Gal beta 1-4GlcNAc (Fuc to GlcNAc) alpha 1-3 fucosyltransferase in connective tissue of the snail Lymnaea stagnalis (1996), Glycoconjugate J., 13, 107-113.
[Weston 1992a] Weston, B.W.; Nair, R.P.; Larsen, R.D.; Lowe, J.B. Isolation of a novel human alpha (1,3)fucosyltransferase gene and molecular comparison to the human Lewis blood group alpha (1,3/1,4)fucosyltransferase gene. Syntenic, homologous, nonallelic genes encoding enzymes with distinct acceptor substrate specificities (1992), J. Biol. Chem., 267, 4152-4160.
[Costache 1997] Costache, M.; Apoil, P.A.; Cailleau, A.; Elmgren, A.; Larson, G.; Henry, S.; Blancher, A.; Iordachescu, D.; Oriol, R.; Mollicone, R. Evolution of fucosyltransferase genes in vertebrates (1997), J. Biol. Chem., 272, 29721-29728.
[Cameron 1995] Cameron, H.S.; Szczepaniak, D.; Weston, B.W. Expression of human chromosome 19p alpha(1,3)-fucosyltransferase genes in normal tissues. Alternative splicing, polyadenylation, and isoforms (1995), J. Biol. Chem., 270, 20112-20122.
[Johnson 1981] Johnson, P.H.; Yates, A.D.; Watkins, W.M. Human salivary fucosyltransferases: evidence for two distinct alpha-3-L-fucosyltransferase activities one or which is associated with the Lewis blood group Le gene (1981), Biochem. Biophys. Res. Commun., 100, 1611-1618.
[Johnson 1985] Johnson, P.H.; Watkins, W.M. Sialyl compounds as acceptor substrates for human alpha-3- and alpha-3/4-L-fucosyltransferases (1985), Biochem. Soc. Trans., 13, 1119-1120.
[Johnson 1982] Johnson, P.H.; Watkins, W.M. Separation of an alpha3-L-fucosyltransferase from the blood-group-Le-gene specified alpha-3/4-L-fucosyltransferase in human milk (1982), Biochem. Soc. Trans., 10, 445-446.
[Prieels 1977] Prieels, J.P.; Beyers, T.; Hill, R.L. Human milk fucosyltransferase (1977), Biochem. Soc. Trans., 5, 838-839.
[Kannagi 2002a] Kannagi, R. alpha3-Fucosyltransferase-VI (FUT6) (2002), Handbook of Glycosyltransferases and Related Genes; (Taniguchi, N. ; Honk, K. ; Fukuda, M. , eds. ), , 237-245.
[Hood 1998] Hood, C.M.; Kelly, V.A.; Bird, M.I.; Britten, C.J. Measurement of alpha(1-3)fucosyltransferase activity using scintillation proximity (1998), Anal. Biochem., 255, 8-12.
[Britten 1997] Britten, C.J.; Bird, M.I. Chemical modification of an alpha3-fucosyltransferase; definition of amino acid residues essential for enzyme activity (1997), Biochim. Biophys. Acta, 1334, 57-64.
[Hada 1995] Hada, T.; Fukui, K.; Ohno, M.; Akamatsu, S.; Yazawa, S.; Enomoto, K.; Yamaguchi, K.; Matsuda, Y.; Amuro, Y.; et al. Increased plasma alpha-(1->3)-L-fucosyltransferase activities in patients with hepatocellular carcinoma (1995), Glycoconjugate J., 12, 627-631.
[Johnson 1995] Johnson, P.H.; Donald, A.S.; Clarke, J.L.; Watkins, W.M. Purification, properties and possible gene assignment of an alpha 1,3-fucosyltransferase expressed in human liver (1995), Glycoconjugate J., 12, 879-893.
[Robinson 1994] Robinson, N.E.; de Vries, T.; Davis, R.E.; Stults, C.L.M.; Watson, S.R.; van den Eijnden, D.H.; Macher, B.A. Expression of fucosylated antigens and alpha1,3 fucosyltransferases in human leukemia cell lines (1994), Glycobiology, 4, 317-326.
[Holmes 1995] Holmes, E.H.; Xu, Z.; Sherwood, A.L.; Macher, B.A. Structure-function analysis of human alpha1->3fucosyltransferases. A GDP-fucose-protected, N-ethylmaleimide-sensitive site in FucT-III and FucT-V corresponds to Ser178 in FucT-IV (1995), J. Biol. Chem., 270, 8145-8151.
[Easton 1993] Easton, E.W.; Schiphorst, W.E.; van Drunen, E.; van der Schoot, C.E.; van den Eijnden, D.H. Human myeloid alpha 3-fucosyltransferase is involved in the expression of the sialyl-Lewis(x) determinant, a ligand for E- and P-selectin (1993), Blood, 81, 2978-2986.
[Candelier 1993] Candelier, J.J.; Mollicone, R.; Mennesson, B.; Bergemer, A.M.; Henry, S.; Coullin, P.; Oriol, R. alpha-3-Fucosyltransferases and their glycoconjugate antigen products in the developing human kidney (1993), Lab. Invest., 69, 449-459.
[Jezequel-Cuer 1993] Jezequel-Cuer, M.; N'Guyen-Cong, H.; Biou, D.; Durand, G. Oligosaccharide specificity of normal human hepatocyte alpha1-3 fucosyltransferase (1993), Biochim. Biophys. Acta, 1157, 252-258.
[Smith 1996] Smith, P.L.; Gersten, K.M.; Petryniak, B.; Kelly, R.J.; Rogers, C.; Natsuka, Y.; Alford, J.A., 3rd; Scheidegger, E.P.; Natsuka, S.; Lowe, J.B. Expression of the alpha(1,3)fucosyltransferase Fuc-TVII in lymphoid aggregate high endothelial venules correlates with expression of L-selectin ligands (1996), J. Biol. Chem., 271, 8250-8259.
[Weston 1992b] Weston, B.W.; Smith, P.L.; Kelly, R.J.; Lowe, J.B. Molecular cloning of a fourth member of a human alpha(1,3) fucosyltransferase gene family. Multiple homologous sequences that determine expression of the Lewis x, sialyl Lewis x, and difucosyl sialyl Lewis x epitopes (1992), J. Biol. Chem., 267, 24575-24584.
[Miyashiro 2005] Miyashiro, M.; Furuya, S.; Sugita, T. A high-throughput screening system for alpha1-3 fucosyltransferase-VII inhibitor utilizing scintillation proximity assay (2005), Anal. Biochem., 338, 168-170.
[Niittymaki 2005] Niittymaki, J.; Mattila, P.; Renkonen, R. Cloning and expression of rat fucosyltransferase VII at sites of inflammation (2005), Apmis, 113, 613-620.
[Miyashiro 2004] Miyashiro, M.; Furuya, S.; Sugita, T. Development of a sensitive separation and quantification method for sialyl Lewis X and Lewis X involving anion-exchange chromatography: biochemical characterization of alpha1-3 fucosyltransferase-VII (2004), J. Biochem., 136, 723-731.
[Niittymaki 2006] Niittymaki, J.; Mattila, P.; Renkonen, R. Differential gene expression of GDP-L-fucose-synthesizing enzymes, GDP-fucose transporter and fucosyltransferase VII (2006), APMIS, 114, 539-548.
[Satoh 2005] Satoh, T.; Kanai, Y.; Wu, M.; Yokozeki, H.; Kannagi, R.; Lowe, J.B.; Nishioka, K. Synthesis of alpha(1,3) fucosyltransferases IV- and VII-dependent eosinophil selectin ligand and recruitment to the skin (2005), Am. J. Pathol., 167, 787-796.
[Rendic 2007a] Rendic, D.; Klaudiny, J.; Stemmer, U.; Schmidt, J.; Paschinger, K.; Wilson, I.B. Towards abolition of immunogenic structures in insect cells: characterization of a honey-bee (Apis mellifera) multi-gene family reveals both an allergy-related core alpha1,3-fucosyltransferase and the first insect Lewis-histo-blood-group-related antigen-s [erratum: Biochem. J., 402; 603 (2007)] (2007), Biochem. J., 402, 105-115.
[Rendic 2007b] Rendic, D.; Klaudiny, J.; Stemmer, U.; Schmidt, J.; Paschinger, K.; Wilson, I.B. Towards abolition of immunogenic structures in insect cells: characterization of a honey-bee (Apis mellifera) multi-gene family reveals both an allergy-related core alpha1,3-fucosyltransferase and the first insect Lewis-histo-blood-group-related antigen-synthesizing enzyme (2007), Biochem. J., 402, 603.
[Azuma 2007] Azuma, Y.; Kurusu, Y.; Sato, H.; Higai, K.; Matsumoto, K. Increased expression of Lewis X and Y antigens on the cell surface and FUT 4 mRNA during granzyme B-induced Jurkat cell apoptosis (2007), Biol. Pharm. Bull., 30, 655-660.
[Salo 2005] Salo, H.; Sievi, E.; Suntio, T.; Mecklin, M.; Mattila, P.; Renkonen, R.; Makarow, M. Co-expression of two mammalian glycosyltransferases in the yeast cell wall allows synthesis of sLex (2005), FEMS Yeast Res., 5, 341-350.
[Nguyen 2007] Nguyen, K.; van Die, I.; Grundahl, K.M.; Kawar, Z.S.; Cummings, R.D. Molecular cloning and characterization of the Caenorhabditis elegans alpha1,3-fucosyltransferase family (2007), Glycobiology, 17, 586-599.
[Yang 2007] Yang, X.; Zhang, Z.; Jia, S.; Liu, Y.; Wang, X.; Yan, Q. Overexpression of fucosyltransferase IV in A431 cell line increases cell proliferation (2007), Int. J. Biochem. Cell Biol., 39, 1722-1730.
[Moriguchi 2007] Moriguchi, K.; Takemoto, T.; Aoki, T.; Nakakita, S.; Natsuka, S.; Hase, S. Free oligosaccharides with Lewis x structure expressed in the segmentation period of zebrafish embryo (2007), J. Biochem., 142, 213-227.
[Brito 2007b] Brito, C.; Escrevente, C.; Reis, C.A.; Lee, V.M.; Trojanowski, J.Q.; Costa, J. Increased levels of fucosyltransferase IX and carbohydrate Lewis(x) adhesion determinant in human NT2N neurons (2007), J. Neurosci. Res., 85, 1260-1270.
[Groux-Degroote 2008] Groux-Degroote, S.; Krzewinski-Recchi, M.A.; Cazet, A.; Vincent, A.; Lehoux, S.; Lafitte, J.J.; Van Seuningen, I.; Delannoy, P. IL-6 and IL-8 increase the expression of glycosyltransferases and sulfotransferases involved in the biosynthesis of sialylated and/or sulfated Lewisx epitopes in the human bronchial mucosa (2008), Biochem. J., 410, 213-223.
[Brito 2008] Brito, C.; Kandzia, S.; Graca, T.; Conradt, H.S.; Costa, J. Human fucosyltransferase IX: specificity towards N-linked glycoproteins and relevance of the cytoplasmic domain in intra-Golgi localization (2008), Biochimie, 90, 1279-1290.
[Wang 2007] Wang, H.; Wang, Q.Y.; Zhang, Y.; Shen, Z.H.; Chen, H.L. Alpha1,3 Fucosyltransferase-VII modifies the susceptibility of apoptosis induced by ultraviolet and retinoic acid in human hepatocarcinoma cells (2007), Glycoconj. J., 24, 207-220.
[Lin 2008] Lin, C.H.; Lin, C.W.; Khoo, K.H. Proteomic identification of specific glycosyltransferases functionally implicated for the biosynthesis of a targeted glyco-epitope (2008), Proteomics, 8, 475-483.
[Gitlin 2009] Gitlin, J.M.; Homeister, J.W.; Bulgrien, J.; Counselman, J.; Curtiss, L.K.; Lowe, J.B.; Boisvert, W.A. Disruption of tissue-specific fucosyltransferase VII, an enzyme necessary for selectin ligand synthesis, suppresses atherosclerosis in mice (2009), Am. J. Pathol., 174, 343-350.
[Rouwendal 2009] Rouwendal, G.J.; Florack, D.E.; Hesselink, T.; Cordewener, J.H.; Helsper, J.P.; Bosch, D. Synthesis of Lewis X epitopes on plant N-glycans (2009), Carbohydr. Res., 344, 1487-1493.
[Stacke 2010] Stacke, C.; Ziegelmueller, P.; Hahn, U. Comparison of expression systems for human fucosyltransferase IX (2010), Eur. J. Cell Biol., 89, 35-38.
[Norden 2009] Norden, R.; Nystroem, K.; Olofsson, S. Activation of host antiviral RNA-sensing factors necessary for herpes simplex virus type 1-activated transcription of host cell fucosyltransferase genes FUT3, FUT5, and FUT6 and subsequent expression of sLe(x) in virus-infected cells (2009), Glycobiology, 19, 776-788.
[Wang 2008] Wang, Q.Y.; Zhang, Y.; Shen, Z.H.; Chen, H.L. alpha1,3 fucosyltransferase-VII up-regulates the mRNA of alpha5 integrin and its biological function (2008), J. Cell. Biochem., 104, 2078-2090.
[Ponnampalam 2008] Ponnampalam, A.P.; Rogers, P.A. Expression and regulation of fucosyltransferase 4 in human endometrium (2008), Reproduction, 136, 117-123.
[Guo 2012] Guo, Q.; Guo, B.; Wang, Y.; Wu, J.; Jiang, W.; Zhao, S.; Qiao, S.; Wu, Y. Functional analysis of alpha1,3/4-fucosyltransferase VI in human hepatocellular carcinoma cells (2012), Biochem. Biophys. Res. Commun., 417, 311-317.
[Laporte 2012] Laporte, B.; Petit, D.; Rocha, D.; Boussaha, M.; Grohs, C.; Maftah, A.; Petit, J. Characterization of bovine FUT7 furthers understanding of FUT7 evolution in mammals (2012), BMC Genet., 13, 74.
[Seelhorst 2013] Seelhorst, K.; Stacke, C.; Ziegelmueller, P.; Hahn, U. N-Glycosylations of human alpha1,3-fucosyltransferase IX are required for full enzyme activity (2013), Glycobiology, 23, 559-567.
[Li 2010] Li, W.; Zhang, W.; Luo, J.; Cao, A.; Zhang, Y.; Huang, D.; Sheng, W.; Cai, S.; Li, J. Alpha1,3 Fucosyltransferase VII plays a role in colorectal carcinoma metastases by promoting the carbohydration of glycoprotein CD24 (2010), Oncol. Rep., 23, 1609-1617.
[Choi 2016a] Choi, Y.H.; Kim, J.H.; Park, B.S.; Kim, B.G. Solubilization and iterative saturation mutagenesis of alpha1,3-fucosyltransferase from Helicobacter pylori to enhance its catalytic efficiency (2016), Biotechnol. Bioeng., 113, 1666-1675.
[Yang 2013] Yang, X.; Liu, S.; Yan, Q. Role of fucosyltransferase IV in epithelial-mesenchymal transition in breast cancer cells (2013), Cell Death Dis., 4, e735.
[Kumar 2013] Kumar, A.; Torii, T.; Ishino, Y.; Muraoka, D.; Yoshimura, T.; Togayachi, A.; Narimatsu, H.; Ikenaka, K.; Hitoshi, S. The Lewis X-related alpha1,3-fucosyltransferase, Fut10, is required for the maintenance of stem cell populations (2013), J. Biol. Chem., 288, 28859-28868.
[Ebel 2014] Ebel, M.E.; Kansas, G.S. Defining the functional boundaries of the murine alpha1,3-fucosyltransferase Fut7 reveals a remarkably compact locus (2014), J. Biol. Chem., 289, 6341-6349.
[Bai 2019] Bai, J.; Wu, Z.; Sugiarto, G.; Gadi, M.R.; Yu, H.; Li, Y.; Xiao, C.; Ngo, A.; Zhao, B.; Chen, X.; Guan, W. Biochemical characterization of Helicobacter pylori alpha1-3-fucosyltransferase and its application in the synthesis of fucosylated human milk oligosaccharides (2019), Carbohydr. Res., 480, 1-6 .
[Li 2018] Li, D.; Sun, H.; Bai, G.; Wang, W.; Liu, M.; Bao, Z.; Li, J.; Liu, H. alpha-1,3-Fucosyltransferase-VII siRNA inhibits the expression of SLex and hepatocarcinoma cell proliferation (2018), Int. J. Mol. Med., 42, 2700-2708 .
[Zhang 2018] Zhang, J.; Ju, N.; Yang, X; Chen, L.; Yu, C. The alpha1,3-fucosyltransferase FUT7 regulates IL-1beta-induced monocyte-endothelial adhesion via fucosylation of endomucin (2018), Life Sci., 192, 231-237 .
[Pedersen 2017] Pedersen, C.T.; Loke, I.; Lorentzen, A.; Wolf, S.; Kamble, M.; Kristensen, S.K.; Munch, D.; Radutoiu, S.; Spillner, E.; Roepstorff, P.; Thaysen-Andersen, M.; Stougaard, J.; Dam, S. N-glycan maturation mutants in Lotus japonicus for basic and applied glycoprotein research (2017), Plant J., 91, 394-407 .